MNXR107052: succinyl-CoA:oxalate CoA-transferase

Reaction: succinyl-CoA (MNXM1104774) + oxalate (MNXM291) = succinate (MNXM25) + oxalyl-CoA (MNXM618)
Mass and charge balanced.
Compounds:
- succinyl-CoA (MNXM1104774; chebi:57292), C25H35N7O19P3S, charge -5, SMILES CC(C)(COP(=O)([O-])OP(=O)([O-])OC[C@H]1O[C@@H](N2C=NC3=C2N=CN=C3N)[C@H](O)[C@@H]1OP(=O)([O-])[O-])[C@@H](O)C(=O)NCCC(=O)NCCSC(=O)CCC(=O)[O-]
- oxalate (MNXM291; chebi:30623), C2O4, charge -2, SMILES O=C([O-])C(=O)[O-]
- succinate (MNXM25; chebi:30031), C4H4O4, charge -2, SMILES O=C([O-])CCC(=O)[O-]
- oxalyl-CoA (MNXM618; chebi:57388), C23H31N7O19P3S, charge -5, SMILES CC(C)(COP(=O)([O-])OP(=O)([O-])OC[C@H]1O[C@@H](N2C=NC3=C2N=CN=C3N)[C@H](O)[C@@H]1OP(=O)([O-])[O-])[C@@H](O)C(=O)NCCC(=O)NCCSC(=O)C(=O)[O-]
EC numbers: 2.8.3.2 (oxalate CoA-transferase)

The same reaction in each source database:
- KEGG R01559 (succinyl-CoA:oxalate CoA-transferase): Succinyl-CoA + Oxalate <=> Succinate + Oxalyl-CoA
- MetaCyc OXALATE-COA-TRANSFERASE-RXN: succinyl-CoA + oxalate <=> succinate + oxalyl-CoA
- Rhea 23588: oxalate + succinyl-CoA = oxalyl-CoA + succinate
- ModelSEED rxn01136 (Succinyl-CoA:oxalate CoA-transferase; R01559; oxalate CoA-transferase; oxalate coenzyme A-transferase; succinyl-CoA:oxalate CoA-transferase; succinyl-beta-ketoacyl-CoA transferase): Succinyl-CoA + Oxalate = Succinate + Oxalyl-CoA
